Relations of Homo sapiens 2-O-(6-phospho-alpha-D-mannosyl)-D-glycerate in HumanCyc, through Pathway Commons
These relations were computed from reaction records, so a cited paper may support only one of the underlying steps.

2-O-(6-phospho-alpha-D-mannosyl)-D-glycerate is used to produce D-glycerate; D-mannopyranose 6-phosphate(2-).